# STARD3 N-terminal like protein
KEGG ortholog K28800
Symbol: STARD3NL, MENTHO

Pathways
Cholesterol metabolism (map04979)

Genes in model organisms
Homo sapiens (human): STARD3NL
Rattus norvegicus (rat): Stard3nl
